L-homocysteine biosynthesis in Thermosynechococcus vestitus (strain NIES-2133 / IAM M-273 / BP-1)

Class: Amino-acid biosynthesis

Sub-pathway: L-homocysteine from S-adenosyl-L-homocysteine
Step 1 of 1: Adenosylhomocysteinase, gene ahcY (tll2390), UniProt Q8DGC8, EC 3.13.2.1
  S-adenosyl-L-homocysteine + H2O = L-homocysteine + adenosine [RHEA:21708]
  Cofactors: NAD(+)
  Location: Cytoplasm
  Evidence for the pathway: by sequence model
